tartrate decarboxylase
Rhea reaction RHEA:13317

Enzyme classification: EC 4.1.1.73, tartrate decarboxylase
Equation: (2R,3R)-tartrate + H(+) = (R)-glycerate + CO2
Left side:
- (2R,3R)-tartrate [L-tartrate(2−)]: CHEBI:30924; formula C4H4O6, charge -2; SMILES O=C([O-])[C@H](O)[C@@H](O)C(=O)[O-]
- H(+) [hydron]: CHEBI:15378; formula H, charge 1; SMILES [H+]
Right side:
- (R)-glycerate [D-glycerate]: CHEBI:16659; formula C3H5O4, charge -1; SMILES O=C([O-])[C@H](O)CO
- CO2 [carbon dioxide]: CHEBI:16526; formula CO2, charge 0; SMILES O=C=O
Reaction SMILES (left to right): O=C([O-])[C@H](O)[C@@H](O)C(=O)[O-].[H+]>>O=C([O-])[C@H](O)CO.O=C=O
Status: approved, chemically balanced.
Gene Ontology function: GO:0050319 tartrate decarboxylase activity
Cross-references: KEGG R01751; MetaCyc TARTRATE-DECARBOXYLASE-RXN

Enzymes curated in Swiss-Prot (7 proteins, 3 organisms):
- Pseudomonas putida (Arthrobacter siderocapsulatus): Tartrate dehydrogenase/decarboxylase (Q51945; experimental; PMID:2184888)
- Bacillus subtilis (strain 168): ycsA, Probable tartrate dehydrogenase/decarboxylase (P42958; by similarity)
- Gillisella vitis (Agrobacterium vitis): ttuC', Probable tartrate dehydrogenase/decarboxylase TtuC' (O34295; by similarity); ttuC', Probable tartrate dehydrogenase/decarboxylase TtuC' (O34296; by similarity); ttuC, Probable tartrate dehydrogenase/decarboxylase TtuC (P70787; by similarity); ttuC', Probable tartrate dehydrogenase/decarboxylase TtuC' (P70792; by similarity); ttuC, Probable tartrate dehydrogenase/decarboxylase TtuC (Q44471; by similarity)

Literature: PMID:1778975
